L-Arabinonate (cpd00427) in ModelSEED biochemistry

formula C5H9O6, charge -1, mass 165.0; SMILES O=C([O-])[C@H](O)[C@@H](O)[C@@H](O)CO; InChIKey QXKAIJAYHKCRRA-YVZJFKFKSA-M

KEGG C00545; MetaCyc CPD-1117; ChEBI 16501

Formed in:
- H2O + L-Arabinono-1,5-lactone => H+ + L-Arabinonate (rxn01829, EC 3.1.1.17)
- H2O + L-Arabinono-1,4-lactone => H+ + L-Arabinonate (rxn01830, EC 3.1.1.15)
Consumed in:
- L-Arabinonate => H2O + 2-Dehydro-3-deoxy-D-pentonate (rxn01828, EC 4.2.1.25)
- L-Arabinonate => H2O + 2-dehydro-3-deoxy-L-arabinonate (rxn20001, EC 4.2.1.25)